Mechanistic Insight into Oxidative Stress-Triggered Signaling Pathways and Type 2 Diabetes
Mechanistic Insight into Oxidative Stress-Triggered Signaling Pathways and Type 2 Diabetes. Anju Singh, et al. Molecules. 2022 Feb;27(3):950. PMC8840622, F5

Normal pathway of insulin signaling and inhibitory effect of ROS in insulin signaling.

Candidate Homo sapiens genes, from OCR of the figure and alias matching: CRK, MAPK14, MAPK1, AIMP2, GRAP2, AHSA1, POLDIP2, MAPK11, MAPK12, MAPK13, MAPK3, MAPK8, MAPK9, MAPK10, NFKB1, CYBA, CYBB, DUOX1, DUOX2, NCF1, NCF2, NCF4, NOX1, NOX3, NOX4, NOX5, RAC1, DECR1, FAM20C, AKT1, RAC2, RAC3, RHOG, CSNK2A1, CSNK2A2, CSNK2B, IRS1, SLC2A4, AKT2, AKT3
